Pathway figure: Starch synthesis in Arabidopsis leaves
Paper: Sucrose synthases are not involved in starch synthesis in Arabidopsis leaves. Maximilian M. F. F. Fünfgeld, et al. Nat Plants. 2022;8(5):574-582. PMC9122829, F1

Caption: a, The classical pathway of starch synthesis (modified from a figure in ref. ) in which the substrate for starch synthesis, ADP-glucose (ADPG), is synthesized in the chloroplasts by ADP-glucose pyrophosphorylase (AGPase). b, The alternative pathway proposed by Baroja-Fernández et al. in which ADPG is primarily produced in the cytosol via sucrose synthase (SUS) and imported into the chloroplasts via a so far unknown transporter for starch synthesis. The model proposes that starch is turned over hydrolytically during the day producing glucose, which is phosphorylated by hexokinase (HXK) and converted back into ADPG via plastidial phosphoglucomutase (pPGM) and ADP-glucose pyrophosphorylase for resynthesis of starch. Fru6P, fructose 6-phosphate; GBSS, granule-bound starch synthase; Glc1P, glucose 1-phosphate; Glc6P, glucose 6-phosphate; ISA1, isoamylase 1; ISA2, isoamylase 2; PGI, plastidial phosphoglucose isomerase; PGM, plastidial phosphoglucomutase; SBE2-SBE3, starch branching enzymes 2–3; SPP, sucrose-phosphate phosphatase; SPS, sucrose-phosphate synthase; SSI-SSIV, soluble starch synthases 1–4; Suc6P, sucrose 6´-phosphate; TPT, triose-phosphate translocator.
